Pathway figure: Comparison of transcripts coding flavonoid biosynthetic enzymes in leaves of purple-leaf mutants and wild-type tea plants
Paper: Isolation and Characterization of Key Genes that Promote Flavonoid Accumulation in Purple-leaf Tea (Camellia sinensis L.). Xiujuan He, et al. Sci Rep. 2018;8:130. PMC5760735, Figure 3

Caption: Comparison of transcripts coding flavonoid biosynthetic enzymes in leaves of purple-leaf mutants and wild-type tea plants. Transcripts coding enzymes involved in the flavonoid pathway were identified by screening the Camellia sinensis RNA-sequence libraries and NCBI database (https://www.ncbi.nlm.nih.gov/). Black, gray, and white squares enveloping the gene No. represents transcript level are high (FPKM > 100), medium (100 > FPKM > 10), and low (FPKM < 10), respectively. Gradient color square, from yellow to red, on the data of Log2Red/CK representing an increasing gene expression level from 0 to > 3 fold in the purple-leaf mutants was compared with the wild-type green tea plant.
